Left side:
- (3R)-hydroxytetracosanoyl-CoA [(3R)-3-hydroxytetracosanoyl-CoA(4−)]: CHEBI:76377; formula C45H78N7O18P3S, charge -4; SMILES CCCCCCCCCCCCCCCCCCCCC[C@@H](O)CC(=O)SCCNC(=O)CCNC(=O)[C@H](O)C(C)(C)COP(=O)([O-])OP(=O)([O-])OC[C@H]1O[C@@H](n2cnc3c(N)ncnc32)[C@H](O)[C@@H]1OP(=O)([O-])[O-]
- NAD(+) [NAD(1−)]: CHEBI:57540; formula C21H26N7O14P2, charge -1; SMILES NC(=O)c1ccc[n+]([C@@H]2O[C@H](COP(=O)([O-])OP(=O)([O-])OC[C@H]3O[C@@H](n4cnc5c(N)ncnc54)[C@H](O)[C@@H]3O)[C@@H](O)[C@H]2O)c1
Right side:
- 3-oxotetracosanoyl-CoA [3-oxotetracosanoyl-CoA(4−)]: CHEBI:73977; formula C45H76N7O18P3S, charge -4; SMILES CCCCCCCCCCCCCCCCCCCCCC(=O)CC(=O)SCCNC(=O)CCNC(=O)[C@H](O)C(C)(C)COP(=O)([O-])OP(=O)([O-])OC[C@H]1O[C@@H](n2cnc3c(N)ncnc32)[C@H](O)[C@@H]1OP(=O)([O-])[O-]
- NADH [NADH(2−)]: CHEBI:57945; formula C21H27N7O14P2, charge -2; SMILES NC(=O)C1=CN([C@@H]2O[C@H](COP(=O)([O-])OP(=O)([O-])OC[C@H]3O[C@@H](n4cnc5c(N)ncnc54)[C@H](O)[C@@H]3O)[C@@H](O)[C@H]2O)C=CC1
- H(+) [hydron]: CHEBI:15378; formula H, charge 1; SMILES [H+]
Reaction SMILES (left to right): CCCCCCCCCCCCCCCCCCCCC[C@@H](O)CC(=O)SCCNC(=O)CCNC(=O)[C@H](O)C(C)(C)COP(=O)([O-])OP(=O)([O-])OC[C@H]1O[C@@H](N2C=NC3=C2N=CN=C3N)[C@H](O)[C@@H]1OP(=O)([O-])[O-].NC(=O)C1=CC=C[N+]([C@@H]2O[C@H](COP(=O)([O-])OP(=O)([O-])OC[C@H]3O[C@@H](N4C=NC5=C4N=CN=C5N)[C@H](O)[C@@H]3O)[C@@H](O)[C@H]2O)=C1>>CCCCCCCCCCCCCCCCCCCCCC(=O)CC(=O)SCCNC(=O)CCNC(=O)[C@H](O)C(C)(C)COP(=O)([O-])OP(=O)([O-])OC[C@H]1O[C@@H](N2C=NC3=C2N=CN=C3N)[C@H](O)[C@@H]1OP(=O)([O-])[O-].NC(=O)C1=CN([C@@H]2O[C@H](COP(=O)([O-])OP(=O)([O-])OC[C@H]3O[C@@H](N4C=NC5=C4N=CN=C5N)[C@H](O)[C@@H]3O)[C@@H](O)[C@H]2O)C=CC1.[H+]
Status: approved, chemically balanced.

Enzymes curated in Swiss-Prot (3 proteins, 3 organisms):
- Homo sapiens (Human): HSD17B4, Peroxisomal multifunctional enzyme type 2 (P51659; physiological direction left-to-right; curator inference; PMID:11734571, PMID:9482850)
- Mus musculus (Mouse): Hsd17b4, Peroxisomal multifunctional enzyme type 2 (P51660; physiological direction left-to-right; by similarity)
- Rattus norvegicus (Rat): Hsd17b4, Peroxisomal multifunctional enzyme type 2 (P97852; physiological direction left-to-right; by similarity)

These participants make up RHEA:78563: (3R)-hydroxytetracosanoyl-CoA + NAD(+) = 3-oxotetracosanoyl-CoA + NADH + H(+)
Gene Ontology function: GO:0106386 (3R)-3-hydroxyacyl-CoA dehydrogenase (NAD+) activity
Specific form of: a very-long-chain (3R)-3-hydroxyacyl-CoA + NAD(+) = a very-long-chain 3-oxoacyl-CoA + NADH + H(+) (RHEA:78871)
